methacrylaldehyde (part 20 of 27)
Homo sapiens, Comparative Toxicogenomics Database, MeSH C039175

- [Acrolein co-treated with methacrylaldehyde co-treated with Ozone] results in increased oxidation of RPL35 mRNA (PMID 32845096)
- [Acrolein co-treated with methacrylaldehyde co-treated with alpha-pinene co-treated with Ozone] results in increased expression of RPL36A mRNA (PMID 32699268)
- [Air Pollutants results in increased abundance of [Acrolein co-treated with methacrylaldehyde co-treated with alpha-pinene co-treated with Ozone]] which results in increased expression of RPL36A mRNA (PMID 32699268)
- [Acrolein co-treated with methacrylaldehyde co-treated with alpha-pinene co-treated with Ozone] results in increased oxidation of RPL6 mRNA (PMID 32699268)
- [Acrolein co-treated with methacrylaldehyde co-treated with Ozone] results in increased oxidation of RPL6 mRNA (PMID 32845096)
- [Air Pollutants results in increased abundance of [Acrolein co-treated with methacrylaldehyde co-treated with alpha-pinene co-treated with Ozone]] which results in increased oxidation of RPL6 mRNA (PMID 32699268)
- [Acrolein co-treated with methacrylaldehyde co-treated with alpha-pinene co-treated with Ozone] results in increased expression of RPL9 mRNA (PMID 32699268)
- [Air Pollutants results in increased abundance of [Acrolein co-treated with methacrylaldehyde co-treated with alpha-pinene co-treated with Ozone]] which results in increased expression of RPL9 mRNA (PMID 32699268)
- [Acrolein co-treated with methacrylaldehyde co-treated with alpha-pinene co-treated with Ozone] results in decreased expression of RPS15A mRNA (PMID 32699268)
- [Air Pollutants results in increased abundance of [Acrolein co-treated with methacrylaldehyde co-treated with alpha-pinene co-treated with Ozone]] which results in decreased expression of RPS15A mRNA (PMID 32699268)
- [Acrolein co-treated with methacrylaldehyde co-treated with alpha-pinene co-treated with Ozone] results in decreased expression of RPS17 mRNA (PMID 32699268)
- [Acrolein co-treated with methacrylaldehyde co-treated with Ozone] results in increased oxidation of RPS17 mRNA (PMID 32845096)
- [Air Pollutants results in increased abundance of [Acrolein co-treated with methacrylaldehyde co-treated with alpha-pinene co-treated with Ozone]] which results in decreased expression of RPS17 mRNA (PMID 32699268)
- [Acrolein co-treated with methacrylaldehyde co-treated with alpha-pinene co-treated with Ozone] results in increased expression of RPS2 mRNA (PMID 32699268)
- [Acrolein co-treated with methacrylaldehyde co-treated with Ozone] results in increased expression of RPS2 mRNA (PMID 32845096)
- [Air Pollutants results in increased abundance of [Acrolein co-treated with methacrylaldehyde co-treated with alpha-pinene co-treated with Ozone]] which results in increased expression of RPS2 mRNA (PMID 32699268)
- [Acrolein co-treated with methacrylaldehyde co-treated with alpha-pinene co-treated with Ozone] results in increased expression of RPS27L mRNA (PMID 32699268)
- [Air Pollutants results in increased abundance of [Acrolein co-treated with methacrylaldehyde co-treated with alpha-pinene co-treated with Ozone]] which results in increased expression of RPS27L mRNA (PMID 32699268)
- [Acrolein co-treated with methacrylaldehyde co-treated with alpha-pinene co-treated with Ozone] affects the expression of RPS3 mRNA (PMID 32699268)
- [Air Pollutants results in increased abundance of [Acrolein co-treated with methacrylaldehyde co-treated with alpha-pinene co-treated with Ozone]] which affects the expression of RPS3 mRNA (PMID 32699268)
- [Acrolein co-treated with methacrylaldehyde co-treated with Ozone] results in increased oxidation of RPS3A mRNA (PMID 32845096)
- [Acrolein co-treated with methacrylaldehyde co-treated with alpha-pinene co-treated with Ozone] results in increased oxidation of RPS6KA1 mRNA (PMID 32699268)
- [Acrolein co-treated with methacrylaldehyde co-treated with Ozone] results in increased oxidation of RPS6KA1 mRNA (PMID 32845096)
- [Air Pollutants results in increased abundance of [Acrolein co-treated with methacrylaldehyde co-treated with alpha-pinene co-treated with Ozone]] which results in increased oxidation of RPS6KA1 mRNA (PMID 32699268)
- [Acrolein co-treated with methacrylaldehyde co-treated with alpha-pinene co-treated with Ozone] results in increased oxidation of RPS6KA2 mRNA (PMID 32699268)
- [Air Pollutants results in increased abundance of [Acrolein co-treated with methacrylaldehyde co-treated with alpha-pinene co-treated with Ozone]] which results in increased oxidation of RPS6KA2 mRNA (PMID 32699268)
- [Acrolein co-treated with methacrylaldehyde co-treated with alpha-pinene co-treated with Ozone] results in decreased expression of RPS7 mRNA (PMID 32699268)
- [Air Pollutants results in increased abundance of [Acrolein co-treated with methacrylaldehyde co-treated with alpha-pinene co-treated with Ozone]] which results in decreased expression of RPS7 mRNA (PMID 32699268)
- [Acrolein co-treated with methacrylaldehyde co-treated with alpha-pinene co-treated with Ozone] results in decreased expression of RPTOR mRNA (PMID 32699268)
- [Air Pollutants results in increased abundance of [Acrolein co-treated with methacrylaldehyde co-treated with alpha-pinene co-treated with Ozone]] which results in decreased expression of RPTOR mRNA (PMID 32699268)
- [Acrolein co-treated with methacrylaldehyde co-treated with alpha-pinene co-treated with Ozone] results in increased expression of RPUSD4 mRNA (PMID 32699268)
- [Air Pollutants results in increased abundance of [Acrolein co-treated with methacrylaldehyde co-treated with alpha-pinene co-treated with Ozone]] which results in increased expression of RPUSD4 mRNA (PMID 32699268)
- [Acrolein co-treated with methacrylaldehyde co-treated with alpha-pinene co-treated with Ozone] results in decreased expression of RRAGD mRNA (PMID 32699268)
- [Air Pollutants results in increased abundance of [Acrolein co-treated with methacrylaldehyde co-treated with alpha-pinene co-treated with Ozone]] which results in decreased expression of RRAGD mRNA (PMID 32699268)
- [Acrolein co-treated with methacrylaldehyde co-treated with alpha-pinene co-treated with Ozone] results in decreased expression of and results in increased oxidation of RRBP1 mRNA (PMID 32699268)
- [Air Pollutants results in increased abundance of [Acrolein co-treated with methacrylaldehyde co-treated with alpha-pinene co-treated with Ozone]] which results in decreased expression of and results in increased oxidation of RRBP1 mRNA (PMID 32699268)
- [Acrolein co-treated with methacrylaldehyde co-treated with alpha-pinene co-treated with Ozone] results in increased oxidation of RSL1D1 mRNA (PMID 32699268)
- [Acrolein co-treated with methacrylaldehyde co-treated with Ozone] results in increased oxidation of RSL1D1 mRNA (PMID 32845096)
- [Air Pollutants results in increased abundance of [Acrolein co-treated with methacrylaldehyde co-treated with alpha-pinene co-treated with Ozone]] which results in increased oxidation of RSL1D1 mRNA (PMID 32699268)
- [Acrolein co-treated with methacrylaldehyde co-treated with alpha-pinene co-treated with Ozone] results in increased expression of RSRC1 mRNA (PMID 32699268)
- [Air Pollutants results in increased abundance of [Acrolein co-treated with methacrylaldehyde co-treated with alpha-pinene co-treated with Ozone]] which results in increased expression of RSRC1 mRNA (PMID 32699268)
- [Acrolein co-treated with methacrylaldehyde co-treated with alpha-pinene co-treated with Ozone] results in decreased expression of RSRC2 mRNA (PMID 32699268)
- [Air Pollutants results in increased abundance of [Acrolein co-treated with methacrylaldehyde co-treated with alpha-pinene co-treated with Ozone]] which results in decreased expression of RSRC2 mRNA (PMID 32699268)
- [Acrolein co-treated with methacrylaldehyde co-treated with alpha-pinene co-treated with Ozone] results in decreased expression of RSRP1 mRNA (PMID 32699268)
- [Air Pollutants results in increased abundance of [Acrolein co-treated with methacrylaldehyde co-treated with alpha-pinene co-treated with Ozone]] which results in decreased expression of RSRP1 mRNA (PMID 32699268)
- [Acrolein co-treated with methacrylaldehyde co-treated with alpha-pinene co-treated with Ozone] results in increased oxidation of RTEL1 mRNA (PMID 32699268)
- [Air Pollutants results in increased abundance of [Acrolein co-treated with methacrylaldehyde co-treated with alpha-pinene co-treated with Ozone]] which results in increased oxidation of RTEL1 mRNA (PMID 32699268)
- [Acrolein co-treated with methacrylaldehyde co-treated with alpha-pinene co-treated with Ozone] results in increased expression of RTTN mRNA (PMID 32699268)
- [Air Pollutants results in increased abundance of [Acrolein co-treated with methacrylaldehyde co-treated with alpha-pinene co-treated with Ozone]] which results in increased expression of RTTN mRNA (PMID 32699268)
- [Acrolein co-treated with methacrylaldehyde co-treated with alpha-pinene co-treated with Ozone] results in increased oxidation of RUFY1 mRNA (PMID 32699268)
- [Air Pollutants results in increased abundance of [Acrolein co-treated with methacrylaldehyde co-treated with alpha-pinene co-treated with Ozone]] which results in increased oxidation of RUFY1 mRNA (PMID 32699268)
- [Acrolein co-treated with methacrylaldehyde co-treated with alpha-pinene co-treated with Ozone] results in increased oxidation of RUFY2 mRNA (PMID 32699268)
- [Air Pollutants results in increased abundance of [Acrolein co-treated with methacrylaldehyde co-treated with alpha-pinene co-treated with Ozone]] which results in increased oxidation of RUFY2 mRNA (PMID 32699268)
- [Acrolein co-treated with methacrylaldehyde co-treated with alpha-pinene co-treated with Ozone] results in increased oxidation of RUSC1 mRNA (PMID 32699268)
- [Air Pollutants results in increased abundance of [Acrolein co-treated with methacrylaldehyde co-treated with alpha-pinene co-treated with Ozone]] which results in increased oxidation of RUSC1 mRNA (PMID 32699268)
- [Acrolein co-treated with methacrylaldehyde co-treated with alpha-pinene co-treated with Ozone] results in increased oxidation of RUVBL2 mRNA (PMID 32699268)
- [Air Pollutants results in increased abundance of [Acrolein co-treated with methacrylaldehyde co-treated with alpha-pinene co-treated with Ozone]] which results in increased oxidation of RUVBL2 mRNA (PMID 32699268)
- [Acrolein co-treated with methacrylaldehyde co-treated with alpha-pinene co-treated with Ozone] results in decreased expression of RWDD1 mRNA (PMID 32699268)
- [Air Pollutants results in increased abundance of [Acrolein co-treated with methacrylaldehyde co-treated with alpha-pinene co-treated with Ozone]] which results in decreased expression of RWDD1 mRNA (PMID 32699268)
- [Acrolein co-treated with methacrylaldehyde co-treated with alpha-pinene co-treated with Ozone] affects the expression of SACS mRNA (PMID 32699268)
- [Air Pollutants results in increased abundance of [Acrolein co-treated with methacrylaldehyde co-treated with alpha-pinene co-treated with Ozone]] which affects the expression of SACS mRNA (PMID 32699268)
- [Acrolein co-treated with methacrylaldehyde co-treated with alpha-pinene co-treated with Ozone] affects the expression of SAMHD1 mRNA (PMID 32699268)
- [Air Pollutants results in increased abundance of [Acrolein co-treated with methacrylaldehyde co-treated with alpha-pinene co-treated with Ozone]] which affects the expression of SAMHD1 mRNA (PMID 32699268)
- [Acrolein co-treated with methacrylaldehyde co-treated with alpha-pinene co-treated with Ozone] results in increased oxidation of SAP30BP mRNA (PMID 32699268)
- [Air Pollutants results in increased abundance of [Acrolein co-treated with methacrylaldehyde co-treated with alpha-pinene co-treated with Ozone]] which results in increased oxidation of SAP30BP mRNA (PMID 32699268)
- [Acrolein co-treated with methacrylaldehyde co-treated with alpha-pinene co-treated with Ozone] results in increased oxidation of SAR1B mRNA (PMID 32699268)
- [Air Pollutants results in increased abundance of [Acrolein co-treated with methacrylaldehyde co-treated with alpha-pinene co-treated with Ozone]] which results in increased oxidation of SAR1B mRNA (PMID 32699268)
- [Acrolein co-treated with methacrylaldehyde co-treated with alpha-pinene co-treated with Ozone] results in decreased expression of SARM1 mRNA (PMID 32699268)
- [Air Pollutants results in increased abundance of [Acrolein co-treated with methacrylaldehyde co-treated with alpha-pinene co-treated with Ozone]] which results in decreased expression of SARM1 mRNA (PMID 32699268)
- [Acrolein co-treated with methacrylaldehyde co-treated with alpha-pinene co-treated with Ozone] results in increased oxidation of SCAMP2 mRNA (PMID 32699268)
- [Air Pollutants results in increased abundance of [Acrolein co-treated with methacrylaldehyde co-treated with alpha-pinene co-treated with Ozone]] which results in increased oxidation of SCAMP2 mRNA (PMID 32699268)
- [Acrolein co-treated with methacrylaldehyde co-treated with alpha-pinene co-treated with Ozone] results in increased expression of SCAMP3 mRNA (PMID 32699268)
- [Air Pollutants results in increased abundance of [Acrolein co-treated with methacrylaldehyde co-treated with alpha-pinene co-treated with Ozone]] which results in increased expression of SCAMP3 mRNA (PMID 32699268)
- [Acrolein co-treated with methacrylaldehyde co-treated with alpha-pinene co-treated with Ozone] results in increased oxidation of SCARB2 mRNA (PMID 32699268)
- [Air Pollutants results in increased abundance of [Acrolein co-treated with methacrylaldehyde co-treated with alpha-pinene co-treated with Ozone]] which results in increased oxidation of SCARB2 mRNA (PMID 32699268)
- [Acrolein co-treated with methacrylaldehyde co-treated with alpha-pinene co-treated with Ozone] results in increased oxidation of SCRIB mRNA (PMID 32699268)
- [Air Pollutants results in increased abundance of [Acrolein co-treated with methacrylaldehyde co-treated with alpha-pinene co-treated with Ozone]] which results in increased oxidation of SCRIB mRNA (PMID 32699268)
- [Acrolein co-treated with methacrylaldehyde co-treated with alpha-pinene co-treated with Ozone] results in increased oxidation of SCYL1 mRNA (PMID 32699268)
- [Air Pollutants results in increased abundance of [Acrolein co-treated with methacrylaldehyde co-treated with alpha-pinene co-treated with Ozone]] which results in increased oxidation of SCYL1 mRNA (PMID 32699268)
- [Acrolein co-treated with methacrylaldehyde co-treated with alpha-pinene co-treated with Ozone] results in increased oxidation of SDC1 mRNA (PMID 32699268)
- [Air Pollutants results in increased abundance of [Acrolein co-treated with methacrylaldehyde co-treated with alpha-pinene co-treated with Ozone]] which results in increased oxidation of SDC1 mRNA (PMID 32699268)
- [Acrolein co-treated with methacrylaldehyde co-treated with alpha-pinene co-treated with Ozone] results in decreased expression of SDCBP mRNA (PMID 32699268)
- [Air Pollutants results in increased abundance of [Acrolein co-treated with methacrylaldehyde co-treated with alpha-pinene co-treated with Ozone]] which results in decreased expression of SDCBP mRNA (PMID 32699268)
- [Acrolein co-treated with methacrylaldehyde co-treated with alpha-pinene co-treated with Ozone] results in increased oxidation of SDCCAG8 mRNA (PMID 32699268)
- [Air Pollutants results in increased abundance of [Acrolein co-treated with methacrylaldehyde co-treated with alpha-pinene co-treated with Ozone]] which results in increased oxidation of SDCCAG8 mRNA (PMID 32699268)
- [Acrolein co-treated with methacrylaldehyde co-treated with alpha-pinene co-treated with Ozone] results in increased oxidation of SDF4 mRNA (PMID 32699268)
- [Air Pollutants results in increased abundance of [Acrolein co-treated with methacrylaldehyde co-treated with alpha-pinene co-treated with Ozone]] which results in increased oxidation of SDF4 mRNA (PMID 32699268)
- [Acrolein co-treated with methacrylaldehyde co-treated with alpha-pinene co-treated with Ozone] results in decreased expression of SDHA mRNA (PMID 32699268)
- [Air Pollutants results in increased abundance of [Acrolein co-treated with methacrylaldehyde co-treated with alpha-pinene co-treated with Ozone]] which results in decreased expression of SDHA mRNA (PMID 32699268)
- [Acrolein co-treated with methacrylaldehyde co-treated with alpha-pinene co-treated with Ozone] results in decreased expression of SDHB mRNA (PMID 32699268)
- [Air Pollutants results in increased abundance of [Acrolein co-treated with methacrylaldehyde co-treated with alpha-pinene co-treated with Ozone]] which results in decreased expression of SDHB mRNA (PMID 32699268)
- [Acrolein co-treated with methacrylaldehyde co-treated with alpha-pinene co-treated with Ozone] results in increased oxidation of SEC14L1 mRNA (PMID 32699268)
- [Air Pollutants results in increased abundance of [Acrolein co-treated with methacrylaldehyde co-treated with alpha-pinene co-treated with Ozone]] which results in increased oxidation of SEC14L1 mRNA (PMID 32699268)
- [Acrolein co-treated with methacrylaldehyde co-treated with alpha-pinene co-treated with Ozone] results in increased oxidation of SEC16A mRNA (PMID 32699268)
- [Air Pollutants results in increased abundance of [Acrolein co-treated with methacrylaldehyde co-treated with alpha-pinene co-treated with Ozone]] which results in increased oxidation of SEC16A mRNA (PMID 32699268)
- [Acrolein co-treated with methacrylaldehyde co-treated with alpha-pinene co-treated with Ozone] results in increased oxidation of SEC24C mRNA (PMID 32699268)
- [Air Pollutants results in increased abundance of [Acrolein co-treated with methacrylaldehyde co-treated with alpha-pinene co-treated with Ozone]] which results in increased oxidation of SEC24C mRNA (PMID 32699268)
- [Acrolein co-treated with methacrylaldehyde co-treated with alpha-pinene co-treated with Ozone] results in decreased expression of SEC31B mRNA (PMID 32699268)
- [Air Pollutants results in increased abundance of [Acrolein co-treated with methacrylaldehyde co-treated with alpha-pinene co-treated with Ozone]] which results in decreased expression of SEC31B mRNA (PMID 32699268)
- [Acrolein co-treated with methacrylaldehyde co-treated with alpha-pinene co-treated with Ozone] results in increased oxidation of SEH1L mRNA (PMID 32699268)
- [Air Pollutants results in increased abundance of [Acrolein co-treated with methacrylaldehyde co-treated with alpha-pinene co-treated with Ozone]] which results in increased oxidation of SEH1L mRNA (PMID 32699268)
- [Acrolein co-treated with methacrylaldehyde co-treated with alpha-pinene co-treated with Ozone] results in increased oxidation of SELENBP1 mRNA (PMID 32699268)
- [Air Pollutants results in increased abundance of [Acrolein co-treated with methacrylaldehyde co-treated with alpha-pinene co-treated with Ozone]] which results in increased oxidation of SELENBP1 mRNA (PMID 32699268)
- [Acrolein co-treated with methacrylaldehyde co-treated with alpha-pinene co-treated with Ozone] results in decreased expression of SEMA3F mRNA (PMID 32699268)
- [Air Pollutants results in increased abundance of [Acrolein co-treated with methacrylaldehyde co-treated with alpha-pinene co-treated with Ozone]] which results in decreased expression of SEMA3F mRNA (PMID 32699268)
- [Acrolein co-treated with methacrylaldehyde co-treated with alpha-pinene co-treated with Ozone] results in decreased expression of SEMA4F mRNA (PMID 32699268)
- [Air Pollutants results in increased abundance of [Acrolein co-treated with methacrylaldehyde co-treated with alpha-pinene co-treated with Ozone]] which results in decreased expression of SEMA4F mRNA (PMID 32699268)
- [Acrolein co-treated with methacrylaldehyde co-treated with alpha-pinene co-treated with Ozone] results in decreased expression of SENP6 mRNA (PMID 32699268)
- [Air Pollutants results in increased abundance of [Acrolein co-treated with methacrylaldehyde co-treated with alpha-pinene co-treated with Ozone]] which results in decreased expression of SENP6 mRNA (PMID 32699268)
- [Acrolein co-treated with methacrylaldehyde co-treated with Ozone] results in increased oxidation of SEPT2 mRNA (PMID 32845096)
- [Acrolein co-treated with methacrylaldehyde co-treated with Ozone] results in increased oxidation of SEPT6 mRNA (PMID 32845096)
- [Acrolein co-treated with methacrylaldehyde co-treated with Ozone] results in increased oxidation of SEPT8 mRNA (PMID 32845096)
- [Acrolein co-treated with methacrylaldehyde co-treated with alpha-pinene co-treated with Ozone] results in increased oxidation of SEPTIN2 mRNA (PMID 32699268)
- [Air Pollutants results in increased abundance of [Acrolein co-treated with methacrylaldehyde co-treated with alpha-pinene co-treated with Ozone]] which results in increased oxidation of SEPTIN2 mRNA (PMID 32699268)
- [Acrolein co-treated with methacrylaldehyde co-treated with alpha-pinene co-treated with Ozone] results in increased oxidation of SEPTIN4 mRNA (PMID 32699268)
- [Air Pollutants results in increased abundance of [Acrolein co-treated with methacrylaldehyde co-treated with alpha-pinene co-treated with Ozone]] which results in increased oxidation of SEPTIN4 mRNA (PMID 32699268)
- [Acrolein co-treated with methacrylaldehyde co-treated with alpha-pinene co-treated with Ozone] results in increased oxidation of SEPTIN8 mRNA (PMID 32699268)
- [Air Pollutants results in increased abundance of [Acrolein co-treated with methacrylaldehyde co-treated with alpha-pinene co-treated with Ozone]] which results in increased oxidation of SEPTIN8 mRNA (PMID 32699268)
- [Acrolein co-treated with methacrylaldehyde co-treated with alpha-pinene co-treated with Ozone] affects the expression of SEPTIN9 mRNA (PMID 32699268)
- [Acrolein co-treated with methacrylaldehyde co-treated with Ozone] results in increased expression of SEPTIN9 mRNA (PMID 32845096)
- [Air Pollutants results in increased abundance of [Acrolein co-treated with methacrylaldehyde co-treated with alpha-pinene co-treated with Ozone]] which affects the expression of SEPTIN9 mRNA (PMID 32699268)
- [Acrolein co-treated with methacrylaldehyde co-treated with alpha-pinene co-treated with Ozone] results in decreased expression of SERAC1 mRNA (PMID 32699268)
- [Air Pollutants results in increased abundance of [Acrolein co-treated with methacrylaldehyde co-treated with alpha-pinene co-treated with Ozone]] which results in decreased expression of SERAC1 mRNA (PMID 32699268)
- [Acrolein co-treated with methacrylaldehyde co-treated with alpha-pinene co-treated with Ozone] results in increased expression of SERF2 mRNA (PMID 32699268)
- [Air Pollutants results in increased abundance of [Acrolein co-treated with methacrylaldehyde co-treated with alpha-pinene co-treated with Ozone]] which results in increased expression of SERF2 mRNA (PMID 32699268)
- [Acrolein co-treated with methacrylaldehyde co-treated with alpha-pinene co-treated with Ozone] results in decreased expression of SERHL2 mRNA (PMID 32699268)
- [Air Pollutants results in increased abundance of [Acrolein co-treated with methacrylaldehyde co-treated with alpha-pinene co-treated with Ozone]] which results in decreased expression of SERHL2 mRNA (PMID 32699268)
- [Acrolein co-treated with methacrylaldehyde co-treated with alpha-pinene co-treated with Ozone] results in increased oxidation of SERINC3 mRNA (PMID 32699268)
- [Air Pollutants results in increased abundance of [Acrolein co-treated with methacrylaldehyde co-treated with alpha-pinene co-treated with Ozone]] which results in increased oxidation of SERINC3 mRNA (PMID 32699268)
- [Acrolein co-treated with methacrylaldehyde co-treated with alpha-pinene co-treated with Ozone] results in decreased expression of and results in increased oxidation of SETD6 mRNA (PMID 32699268)
- [Air Pollutants results in increased abundance of [Acrolein co-treated with methacrylaldehyde co-treated with alpha-pinene co-treated with Ozone]] which results in decreased expression of and results in increased oxidation of SETD6 mRNA (PMID 32699268)
- [Acrolein co-treated with methacrylaldehyde co-treated with alpha-pinene co-treated with Ozone] results in decreased expression of and results in increased oxidation of SF1 mRNA (PMID 32699268)
- [Air Pollutants results in increased abundance of [Acrolein co-treated with methacrylaldehyde co-treated with alpha-pinene co-treated with Ozone]] which results in decreased expression of and results in increased oxidation of SF1 mRNA (PMID 32699268)
- [Acrolein co-treated with methacrylaldehyde co-treated with alpha-pinene co-treated with Ozone] results in increased expression of SF3B4 mRNA (PMID 32699268)
- [Air Pollutants results in increased abundance of [Acrolein co-treated with methacrylaldehyde co-treated with alpha-pinene co-treated with Ozone]] which results in increased expression of SF3B4 mRNA (PMID 32699268)
- [Acrolein co-treated with methacrylaldehyde co-treated with alpha-pinene co-treated with Ozone] results in decreased expression of SFPQ mRNA (PMID 32699268)
- [Air Pollutants results in increased abundance of [Acrolein co-treated with methacrylaldehyde co-treated with alpha-pinene co-treated with Ozone]] which results in decreased expression of SFPQ mRNA (PMID 32699268)
- [Acrolein co-treated with methacrylaldehyde co-treated with alpha-pinene co-treated with Ozone] results in decreased expression of SFT2D2 mRNA (PMID 32699268)
- [Air Pollutants results in increased abundance of [Acrolein co-treated with methacrylaldehyde co-treated with alpha-pinene co-treated with Ozone]] which results in decreased expression of SFT2D2 mRNA (PMID 32699268)
- [Acrolein co-treated with methacrylaldehyde co-treated with alpha-pinene co-treated with Ozone] affects the expression of SFXN3 mRNA (PMID 32699268)
- [Air Pollutants results in increased abundance of [Acrolein co-treated with methacrylaldehyde co-treated with alpha-pinene co-treated with Ozone]] which affects the expression of SFXN3 mRNA (PMID 32699268)
- [Acrolein co-treated with methacrylaldehyde co-treated with alpha-pinene co-treated with Ozone] results in increased oxidation of SFXN5 mRNA (PMID 32699268)
- [Acrolein co-treated with methacrylaldehyde co-treated with Ozone] results in increased oxidation of SFXN5 mRNA (PMID 32845096)
- [Air Pollutants results in increased abundance of [Acrolein co-treated with methacrylaldehyde co-treated with alpha-pinene co-treated with Ozone]] which results in increased oxidation of SFXN5 mRNA (PMID 32699268)
- [Acrolein co-treated with methacrylaldehyde co-treated with alpha-pinene co-treated with Ozone] results in increased expression of SGMS1 mRNA (PMID 32699268)
- [Acrolein co-treated with methacrylaldehyde co-treated with Ozone] results in increased expression of SGMS1 mRNA (PMID 32845096)
- [Air Pollutants results in increased abundance of [Acrolein co-treated with methacrylaldehyde co-treated with alpha-pinene co-treated with Ozone]] which results in increased expression of SGMS1 mRNA (PMID 32699268)
- [Acrolein co-treated with methacrylaldehyde co-treated with alpha-pinene co-treated with Ozone] results in increased oxidation of SGSM3 mRNA (PMID 32699268)
- [Air Pollutants results in increased abundance of [Acrolein co-treated with methacrylaldehyde co-treated with alpha-pinene co-treated with Ozone]] which results in increased oxidation of SGSM3 mRNA (PMID 32699268)
- [Acrolein co-treated with methacrylaldehyde co-treated with alpha-pinene co-treated with Ozone] results in increased oxidation of SH2B1 mRNA (PMID 32699268)
- [Air Pollutants results in increased abundance of [Acrolein co-treated with methacrylaldehyde co-treated with alpha-pinene co-treated with Ozone]] which results in increased oxidation of SH2B1 mRNA (PMID 32699268)
- [Acrolein co-treated with methacrylaldehyde co-treated with alpha-pinene co-treated with Ozone] results in increased oxidation of SH3BGRL mRNA (PMID 32699268)
- [Air Pollutants results in increased abundance of [Acrolein co-treated with methacrylaldehyde co-treated with alpha-pinene co-treated with Ozone]] which results in increased oxidation of SH3BGRL mRNA (PMID 32699268)
- [Acrolein co-treated with methacrylaldehyde co-treated with Ozone] results in increased expression of SH3BP2 mRNA (PMID 32845096)
- [Acrolein co-treated with methacrylaldehyde co-treated with alpha-pinene co-treated with Ozone] results in decreased expression of SH3BP4 mRNA (PMID 32699268)
- [Air Pollutants results in increased abundance of [Acrolein co-treated with methacrylaldehyde co-treated with alpha-pinene co-treated with Ozone]] which results in decreased expression of SH3BP4 mRNA (PMID 32699268)
- [Acrolein co-treated with methacrylaldehyde co-treated with alpha-pinene co-treated with Ozone] results in increased oxidation of SH3GL1 mRNA (PMID 32699268)
- [Acrolein co-treated with methacrylaldehyde co-treated with Ozone] results in increased oxidation of SH3GL1 mRNA (PMID 32845096)
- [Air Pollutants results in increased abundance of [Acrolein co-treated with methacrylaldehyde co-treated with alpha-pinene co-treated with Ozone]] which results in increased oxidation of SH3GL1 mRNA (PMID 32699268)
